Pathway: UMP biosynthesis via de novo pathway
Organism: Clostridium botulinum (strain 657 / Type Ba4)

Class: Pyrimidine metabolism

Sub-pathway: (S)-dihydroorotate from bicarbonate
Step 2 of 3: Aspartate carbamoyltransferase catalytic subunit, gene pyrB (CLJ_B3514), UniProt C3KU87, EC 2.1.3.2
  carbamoyl phosphate + L-aspartate = N-carbamoyl-L-aspartate + phosphate + H(+) [RHEA:20013]
  Function: Catalyzes the condensation of carbamoyl phosphate and aspartate to form carbamoyl aspartate and inorganic phosphate, the committed step in the de novo pyrimidine nucleotide biosynthesis pathway.
  Evidence for the pathway: by sequence model

Sub-pathway: UMP from orotate
Step 1 of 2: Orotate phosphoribosyltransferase, gene pyrE (CLJ_B3508), UniProt C3KU81, EC 2.4.2.10
  orotidine 5'-phosphate + diphosphate = orotate + 5-phospho-alpha-D-ribose 1-diphosphate [RHEA:10380]
  Cofactors: Mg(2+)
  Evidence for the pathway: by sequence model
Step 2 of 2: Orotidine 5'-phosphate decarboxylase, gene pyrF (CLJ_B3511), UniProt C3KU84, EC 4.1.1.23
  orotidine 5'-phosphate + H(+) = UMP + CO2 [RHEA:11596]
  Evidence for the pathway: by sequence model
